A compound

Properties
Formula: C23H22ClNO4
Exact mass: 411.1237
Mol weight: 411.8781

Classification
Pesticides > Pesticides > Fungicides > Amide fungicides

This compound is Mandipropamid.
KEGG compound C18522

Cross-references
CAS: 374726-62-2
PubChem: 124489196
ChEBI: 81802
